Ortholog: Alternavirus RNA-directed RNA polymerase
KEGG ortholog K26616
Symbol: RdRp
